# acetoin utilization protein AcuB
KEGG ortholog K04767
Symbol: acuB

[Functional classification]
KEGG Orthology (KO) > Not Included in Pathway or Brite > Unclassified: metabolism > Carbohydrate metabolism

[Genes in model organisms]
Bacillus subtilis subsp. subtilis 168: acuB

[Cross-references]
COG: COG0517

[References]
Grundy FJ et al. Identification of genes involved in utilization of acetate and acetoin in Bacillus subtilis. Mol Microbiol 10:259-71 (1993) PMID:7934817
